Regulon: Cg3239 regulon
Organism: Corynebacterium glutamicum ATCC 13032
Source: RegPrecise 3
Regulator type: Transcription factor
Regulation mode: repressor
Size: 2 genes in 2 operons
Method: comparative genomics reconstruction; positions are relative to the first gene's start codon
Biological process: Metabolite transport
Regulator family: LysR
Regulator locus tag: cg3239
Regulog: Cg3239 - Corynebacteriaceae

Regulated operons:
Operon cg3240
  Site: ATGCACAAAGTGAAT at -61 (score 5.1)
  cg3240: Predicted permease
Operon cg3239
  Site: ATTCACTTTGTGCAT at -28 (score 5.1)
  cg3239: Predicted transcriptional regulator Cg3239, LysR family
